Organism: Anoxybacillus flavithermus WK1
Source: RegPrecise 3
Regulator type: RNA regulatory element
Size: 1 genes in 1 operons
Method: comparative genomics reconstruction; positions are relative to the first gene's start codon

Regulated operons:
Operon glyS
  Element: AGGTGCAACGATGAA... at -236 (score 91.8)
  glyS (Aflv_2771): Glycyl-tRNA synthetase (EC 6.1.1.14)

Regulon: T-box(Gly) regulon
Biological process: Amino acid metabolism
Effector: Gly-tRNA
Regulator family: RF00230
Regulog: T-box(Gly) - Bacillales
